MNXR121436: reaction in the MetaNetX namespace

Reaction: 11-hydroxyvittatine + an oxidized flavin + H2O = a reduced flavin + O2 + Vittatine
Not balanced or not checked.
Compounds:
- 11-hydroxyvittatine (MNXM1371558; metacycM:CPD-19447), C16H17NO4, charge 0, SMILES O[C@@H]1C=C[C@@]23C4=C(C=C5OCOC5=C4)CN(C[C@H]2O)[C@H]3C1
- an oxidized flavin (MNXM729100; chebi:60531), C12H8N4O2*, charge -1, SMILES [*]N1C2=CC(C)=C(C)C=C2N=C2C(=O)[N-]C(=O)N=C21
- H2O (WATER; mnx:WATER), H2O, charge 0, SMILES [H]O[H]
- a reduced flavin (MNXM728238; chebi:62787), C12H11N4O2*, charge 0, SMILES [*]N1C2=CC(C)=C(C)C=C2NC2=C1NC(=O)NC2=O
- O2 (MNXM735438; chebi:15379), O2, charge 0, SMILES O=O
- Vittatine (MNXM89014; keggC:C12193), C16H17NO3, charge 0, SMILES O[C@@H]1C=C[C@]23CCN(CC4=C2C=C2OCOC2=C4)[C@H]3C1
EC numbers: 1.14.14

The same reaction in each source database:
- MetaCyc RXN-18140: vittatine + dioxygen + a reduced [NADPH-hemoprotein reductase] => 11-hydroxyvittatine + H2O + an oxidized [NADPH-hemoprotein reductase]
